acipimox
Mus musculus, Comparative Toxicogenomics Database, MeSH C027696

Acipimox results in increased expression of protein:
- mt-Co1, Hspd1 (PMID 25352640)

Effects on cell and tissue processes:
- [acipimox results in increased positive regulation of cellular respiration] which results in increased aerobic respiration, in Muscle, Skeletal, Myoblasts, Cell Line (PMID 25352640)
- acipimox results in increased positive regulation of cellular respiration, in Muscle, Skeletal, Myoblasts, Cell Line (PMID 25352640)
- acipimox results in increased positive regulation of NAD metabolic process, in Muscle, Skeletal, Myoblasts, Cell Line (PMID 25352640)
- [acipimox results in increased positive regulation of NAD metabolic process] which results in increased abundance of NAD, in Muscle, Skeletal, Myoblasts, Cell Line (PMID 25352640)
